Organism: Homo sapiens
Source: Ramilowski location, location

Members (40):
- ANKRD54, BIRC5, BIRC6, C6orf89, CDC42, CEP44, CEP55, CTDP1, DCTN3, DNM2, ECT2, HEPACAM2, KATNA1, KIF13A, KIF4A, MAK, MAP10, MITD1, PIK3C3, PITPNM1, PKN1, PKN2, PKP4, PLK1, PPP1CC, RAB11FIP3, RAB11FIP4, RACGAP1, RALA, RHOA, RNF8, SEPTIN2, SEPTIN6, SEPTIN7, SSH1, TEX14, TRIOBP, TTC19, TTC28, ZFYVE26

Category: midbody